Target: hsa-miR-126
Organism: Homo sapiens
Identifier: MIMAT0000445

Regulation collected from pathway and interaction resources:
1. KLF2 (Krueppel-like factor 2) induces transcription of hsa-miR-126 [TransmiR; PMID 20364122, 25031325]
2. ATOH8 (Transcription factor ATOH8) induces transcription of hsa-miR-126 [TransmiR; PMID 27780851]
3. ETS1 (Protein C-ets-1) induces transcription of hsa-miR-126 [TransmiR; PMID 27870587]
4. GATA2 (Endothelial transcription factor GATA-2) induces transcription of hsa-miR-126 [ENCODE, TransmiR; PMID 27780851]
5. HIF1A (Hypoxia-inducible factor 1-alpha) induces transcription of hsa-miR-126 [TransmiR; PMID 25200057]
6. NFE2L2 (Nuclear factor erythroid 2-related factor 2) induces transcription of hsa-miR-126 [TransmiR; PMID 26826707]
7. TFAP2A (Transcription factor AP-2-alpha) induces transcription of hsa-miR-126 [TransmiR; PMID 26434590]